# Steroid hormone biosynthesis
KEGG network variation map nt06019, Homo sapiens
Category: Pathway view; Lipid/glycolipid metabolism

Members
- Steroid hormone biosynthesis, cholesterol to pregnenolone/progesterone (N00759): Cholesterol -- CYP11A1 -> Pregnenolone -- HSD3B1/2 -> Progesterone
- Steroid hormone biosynthesis, progesterone to cortisol/cortisone (N00338): Progesterone -- CYP17A1 >> CYP21A2 >> CYP11B1/2 -> Cortisol -- HSD11B2 -> Cortisone
- Cortisone reduction (N00309): Cortisone+NADPH -- HSD11B1 -> Cortisol+NADP+
- NADPH generation (N00311): NADP+ -- H6PD -> NADPH
- Transport of cortisol (N00313): SERPINA6 -- Cortisol
- Steroid hormone biosynthesis, progesterone to aldosterone (N00339): Progesterone -- CYP21A2 >> CYP11B1 >> CYP11B2 -> Aldosterone
- Testosterone biosynthesis (N01541): Pregnenolone -- CYP17A1 >> HSD3B1/2 -> Androstenedione -- (AKR1C3,HSD17B) -> T -- SRD5A -> DHT
- Dihydrotestosterone biosynthesis (N01802): Pregnenolone -- CYP17A1 >> HSD3B1/2 >> SRD5A1 >> (HSD17B6,AKR1C2/4) >> (AKR1C3,HSD17B3) >> (AKR1C2,HSD17B6) -> DHT
- Estrogen biosynthesis (N01540): [Androstenedione,T] -- CYP19A1 -> [E1,E2]

Diseases
- Congenital adrenal hyperplasia (H00216)

Cross-references
- PATH: hsa00140
- MD: hsa_M00107 hsa_M00108 hsa_M00109 hsa_M00110 hsa_M00976 hsa_M00977
